Reactions with no subsystem in Clostridium acetobutylicum ATCC 824 (part 1 of 6)
Subsystem of OptFlux repository model iCac802, a genome-scale metabolic model of Clostridium acetobutylicum ATCC 824. It holds 1203 reactions and 665 genes.

1. nadph + o2 + h + 2oph --> h2o + nadp + 2ohph (R0013)
   H+ + NADPH + O2 + 2-Octaprenylphenol → NADP + H2O + 2-Octaprenyl-6-hydroxyphenol  (cytoplasm)
   Genes: CAC0033

2. nadp + 23dhmp <==> nadph + h + (R)-3-Hydroxy-3-methyl-2-oxopentanoate (R0024)
   NADP + 2,3-Dihydroxy-3-methylvalerate ⇌ H+ + NADPH + (R)-3-Hydroxy-3-methyl-2-oxopentanoate  (cytoplasm)
   Genes: CAC0091

3. 2ahbut <==> (R)-3-Hydroxy-3-methyl-2-oxopentanoate (R0023)
   2-Aceto-2-hydroxybutanoate ⇌ (R)-3-Hydroxy-3-methyl-2-oxopentanoate  (cytoplasm)
   Genes: CAC0091

4. (2) h + sheme <==> scl + fe2 (R0030)
   2 H+ + Siroheme ⇌ Sirohydrochlorin + Fe2+  (cytoplasm)
   Genes: CAC0096

5. nad + pre2 <==> nadh + h + scl (R0031)
   NAD + Precorrin 2 ⇌ NADH + H+ + Sirohydrochlorin  (cytoplasm)
   Genes: CAC0096 or CAC0098

6. (2) h + cobalt2 + scl <==> copre2 (R0459)
   2 H+ + Sirohydrochlorin + Co2+ → Cobalt-precorrin 2  (cytoplasm)
   Genes: CAC1373 or CAC0583

7. amet + copre2 <==> ahcys + h + copre3 (R0469)
   S-Adenosyl-L-methionine + Cobalt-precorrin 2 ⇌ H+ + S-Adenosyl-homocysteine + Cobalt-precorrin 3  (cytoplasm)
   Genes: CAC1379

8. (2) amet + uppg3 <==> (2) ahcys + (2) h + pre2 (R0034)
   UroporphyrinogenIII + 2 S-Adenosyl-L-methionine ⇌ 2 H+ + Precorrin 2 + 2 S-Adenosyl-homocysteine  (cytoplasm)
   Genes: CAC0098

9. h + amet + 2dmmq8 <==> ahcys + mqn8 (R0153)
   H+ + S-Adenosyl-L-methionine + 2dmmq7 ⇌ S-Adenosyl-homocysteine + mql7  (cytoplasm)
   Genes: CAC0523 and CAC0700 and CAC1284 and CAC1435 and CAC2132 and CAC2784 and CAC2885 and CAC2986 and CAC3154

10. amet + codhpre6 <==> ahcys + h + Cobalt-precorrin 7 (R0167)
   S-Adenosyl-L-methionine + Cobalt-precorrin 6B ⇌ H+ + S-Adenosyl-homocysteine + Cobalt-precorrin 7  (cytoplasm)
   Genes: CAC0584

11. amet + Cobalt-precorrin 5B <==> ahcys + h + copre6 (R0465)
   S-Adenosyl-L-methionine + Cobalt-precorrin 5B ⇌ H+ + S-Adenosyl-homocysteine + Cobalt-precorrin 6  (cytoplasm)
   Genes: CAC1377

12. amet + Cobalt-precorrin 7 <==> co2 + ahcys + copre8 (R0466)
   S-Adenosyl-L-methionine + Cobalt-precorrin 7 ⇌ S-Adenosyl-homocysteine + CO2 + Cobalt-precorrin 8  (cytoplasm)
   Genes: CAC1378

13. (2) amet + pre6b <==> co2 + (2) ahcys + (2) h + pre8 (R0467)
   2 S-Adenosyl-L-methionine + Precorrin 6B ⇌ 2 H+ + 2 S-Adenosyl-homocysteine + CO2 + Precorrin 8  (cytoplasm)
   Genes: CAC1378 or CAC0584

14. amet + h + pre2 <==> ahcys + pre3a (R0468)
   H+ + Precorrin 2 + S-Adenosyl-L-methionine ⇌ S-Adenosyl-homocysteine + Precorrin 3A  (cytoplasm)
   Genes: CAC1379

15. amet + pre4 <==> ahcys + h + pre5 (R0470)
   S-Adenosyl-L-methionine + Precorrin 4 ⇌ H+ + S-Adenosyl-homocysteine + Precorrin 5  (cytoplasm)
   Genes: CAC1380

16. amet + copre4 <==> ahcys + copre5 (R0471)
   S-Adenosyl-L-methionine + Cobalt-precorrin 4 ⇌ S-Adenosyl-homocysteine + Cobalt-precorrin 5  (cytoplasm)
   Genes: CAC1380

17. amet + copre3 <==> ahcys + h + copre4 (R0474)
   S-Adenosyl-L-methionine + Cobalt-precorrin 3 ⇌ H+ + S-Adenosyl-homocysteine + Cobalt-precorrin 4  (cytoplasm)
   Genes: CAC1382

18. amet + pre3b <==> ahcys + (2) h + pre4 (R0475)
   S-Adenosyl-L-methionine + Precorrin 3B ⇌ 2 H+ + S-Adenosyl-homocysteine + Precorrin 4  (cytoplasm)
   Genes: CAC1382

19. h2o + ahcys <==> ade + rhcys (R0804)
   H2O + S-Adenosyl-homocysteine ⇌ Adenine + S-Ribosylhomocysteine  (cytoplasm)
   Genes: CAC2117 Closed in the default model.

20. h2o + (1) h + ade --> nh4 + hxan (R0276)
   H+ + H2O + Adenine → NH3 + HYXN  (cytoplasm)
   Genes: CAC0887

21. pi + h + din <==> hxan + 2dr1p (R0749)
   H+ + Phosphate + Deoxyinosine ⇌ HYXN + deoxyribose-1-phosphate  (cytoplasm)
   Genes: CAC2064

22. pi + h + ins <==> hxan + r1p (R0754)
   H+ + Phosphate + Inosine ⇌ HYXN + Ribose 1-phosphate  (cytoplasm)
   Genes: CAC2064

23. prpp + hxan --> ppi + imp (R1213)
   PRPP + HYXN → PPi + IMP  (cytoplasm)
   Genes: CAC3203 Closed in the default model.

24. h2o + imp <==> fprica (R0496)
   H2O + IMP ⇌ FAICAR  (cytoplasm)
   Genes: CAC1395

25. 10fthf + aicar <==> thf + fprica (R0497)
   AICAR + 10-Formyltetrahydrofolate ⇌ Tetrahydrofolate + FAICAR  (cytoplasm)
   Genes: CAC1395

26. hcys-L + 5mthf <==> met-L + thf (R0163)
   Homocysteine + 5-Methyltetrahydrofolate ⇌ L-Methionine + Tetrahydrofolate  (cytoplasm)
   Genes: CAC0578

27. h2o + met-L + trdox <==> metox + trdrd (R0016)
   H2O + L-Methionine + trdox ⇌ L-Methionine S-oxide + trdrd  (cytoplasm)
   Genes: CAC0088

28. tsul + achms + trdrd <==> ac + so3 + hcys-L + trdox (R0037)
   trdrd + H2S2O3 + O-Acetyl-L-homoserine → trdox + Sulfite + Acetate + Homocysteine  (cytoplasm)
   Genes: CAC0102 or CAC2783

29. h2o + acgam6p <==> ac + gam6p (R0065)
   H2O + N-Acetyl-D-glucosamine 6-phosphate ⇌ Acetate + D-Glucosamine phosphate  (cytoplasm)
   Genes: CAC0188

30. cys-L + achms <==> ac + Cystathionine + h (R0100)
   O-Acetyl-L-homoserine + L-Cysteine ⇌ H+ + Acetate + Cystathionine  (cytoplasm)
   Genes: CAC0390

31. h2o + 26dapime <==> ac + 26dap-LL (R1513)
   H2O + N-acetyl-LL-2,6-diaminopimelate ⇌ Acetate + LL-2,6-Diaminopimelate  (cytoplasm) Closed in the default model.

32. ac + aacoa <==> accoa + acac (R1638)
   Acetate + Acetoacetyl-CoA ⇌ Acetyl-CoA + Acetoacetate  (cytoplasm)

33. h2o + accoa + akg <==> coa + (1) h + hcit (R0078)
   H2O + Acetyl-CoA + 2-Oxoglutarate ⇌ H+ + CoA + Homocitrate  (cytoplasm)
   Genes: CAC0261

34. accoa + ser-L --> coa + acser (R0225)
   L-Serine + Acetyl-CoA → CoA + O-Acetyl-L-serine  (cytoplasm)
   Genes: CAC0687

35. h2s + acser --> ac + h + cys-L (R0827)
   H2S + O-Acetyl-L-serine → H+ + Acetate + L-Cysteine  (cytoplasm)
   Genes: CAC2235

36. h2o + amet + pre5 <==> ahcys + ac + (2) h + pre6a (R1781)
   H2O + S-Adenosyl-L-methionine + Precorrin 5 ⇌ 2 H+ + S-Adenosyl-homocysteine + Acetate + Precorrin 6A  (cytoplasm)

37. h2o + ahcys <==> hcys-L + adn (R1487)
   H2O + S-Adenosyl-homocysteine ⇌ Homocysteine + Adenosine  (cytoplasm)

38. ser-L + hcys-L <==> h2o + Cystathionine (R0297)
   L-Serine + Homocysteine ⇌ H2O + Cystathionine  (cytoplasm)
   Genes: CAC0931

39. h + succ + Cystathionine <==> cys-L + suchms (R0099)
   H+ + Succinate + Cystathionine ⇌ L-Cysteine + O-Succinyl-L-homoserine  (cytoplasm)
   Genes: CAC0390

40. h2o + cys-L --> nh4 + pyr + h2s (R0296)
   H2O + L-Cysteine → Pyruvate + NH3 + H2S  (cytoplasm)
   Genes: CAC0930 or CAC0391

41. ala-L + glx <==> pyr + gly (R0001)
   L-Alanine + Glyoxalate ⇌ Pyruvate + Glycine  (cytoplasm)
   Genes: CAC0014

42. pyr + ser-L <==> ala-L + hpyr (R0002)
   Pyruvate + L-Serine ⇌ L-Alanine + Hydroxypyruvate  (cytoplasm)
   Genes: CAC0014 Closed in the default model.

43. h2o + h + met-L-ala-L <==> ala-L + met-L (R0781)
   H+ + H2O + met-L-ala-L ⇌ L-Alanine + L-Methionine  (cytoplasm)
   Genes: CAC2095 or CAC3111

44. h2o + ala-L-Thr-L <==> ala-L + thr-L (R0782)
   H2O + ala-L-Thr-L ⇌ L-Alanine + L-Threonine  (cytoplasm)
   Genes: CAC2095 or CAC3111

45. h2o + ala-L-leu-L <==> ala-L + leu-L (R0786)
   H2O + Ala-Leu ⇌ L-Alanine + L-Leucine  (cytoplasm)
   Genes: CAC2095 or CAC3111

46. h2o + ala-L-his-L <==> ala-L + his-L (R0788)
   H2O + Ala-His ⇌ L-Alanine + L-Histidine  (cytoplasm)
   Genes: CAC2095 or CAC3111

47. h2o + ala-L-gln-L <==> ala-L + gln-L (R0792)
   H2O + Ala-Gln ⇌ L-Alanine + L-Glutamine  (cytoplasm)
   Genes: CAC2095 or CAC3111

48. h2o + L-alagly <==> gly + ala-L (R0793)
   H2O + L-alanylglycine ⇌ L-Alanine + Glycine  (cytoplasm)
   Genes: CAC2095 or CAC3111

49. atp + gly + pram --> adp + pi + h + gar (R0499)
   Glycine + ATP + 5-Phosphoribosylamine → H+ + Phosphate + ADP + GAR  (cytoplasm)
   Genes: CAC1396

50. h2o + methf + gar -->  thf + fgam + (2) h (R0492)
   H2O + 5-10-Methenyltetrahydrofolate + GAR → 2 H+ + Tetrahydrofolate + N-Formyl-GAR  (cytoplasm)
   Genes: CAC1394

51. h2o + gly + mlthf <==> ser-L + thf (R0842)
   Glycine + H2O + 5-10-Methylenetetrahydrofolate ⇌ L-Serine + Tetrahydrofolate  (cytoplasm)
   Genes: CAC2264

52. ser-L --> nh4 + pyr (R0209)
   L-Serine → Pyruvate + NH3  (cytoplasm)
   Genes: CAC0673 and CAC0674

53. h2o + atp + pyr --> pi + amp + pep + h (R0158)
   Pyruvate + H2O + ATP → H+ + Phosphate + AMP + Phosphoenolpyruvate  (cytoplasm)
   Genes: CAC0534 Closed in the default model.

54. gdp + pep  --> pyr + gtp (R0148)
   GDP + Phosphoenolpyruvate → Pyruvate + GTP  (cytoplasm)
   Genes: CAC0518 and CAC1036

55. akg + ala-D <==> pyr + glu-D (R0260)
   2-Oxoglutarate + D-Alanine ⇌ Pyruvate + D-Glutamate  (cytoplasm)
   Genes: CAC0792

56. accoa + for <==> coa + pyr (R0351)
   Acetyl-CoA + Formate ⇌ Pyruvate + CoA  (cytoplasm)
   Genes: CAC0980 and CAC0981

57. 4-Hydroxy-2-ketopimelate <==> pyr + sucsal (R0438)
   4-Hydroxy-2-ketopimelate ⇌ Pyruvate + 4-Oxobutanoate  (cytoplasm)
   Genes: CAC1343

58. nad + lac-D <==> nadh + pyr + h (R0533)
   NAD + D-Lactate ⇌ Pyruvate + NADH + H+  (cytoplasm)
   Genes: CAC1543 or CAC2691 Closed in the default model.

59. pep + dha <==> pyr + dhap (R0664)
   Phosphoenolpyruvate + Glycerone ⇌ Pyruvate + Glycerone-phosphate  (cytoplasm)
   Genes: CAC1820 and CAC3087

60. co2 + accoa + h + fdxrd <==> coa + pyr + fdxox (R0822)
   Pyruvate + Oxidizedferredoxin + CoA → H+ + Reducedferredoxin + CO2 + Acetyl-CoA  (cytoplasm)
   Genes: CAC2229 or CAC2499

61. pi + accoa + h <==> coa + actp (R0599)
   H+ + Phosphate + Acetyl-CoA ⇌ CoA + Acetylphosphate  (cytoplasm)
   Genes: CAC1742

62. atp + ac + h <==> adp + actp (R0602)
   ADP + Acetylphosphate → H+ + Acetate + ATP  (cytoplasm)
   Genes: CAC1743

63. h2o + actp --> pi + ac + (2) h (R1030)
   H2O + Acetylphosphate → 2 H+ + Phosphate + Acetate  (cytoplasm)
   Genes: CAC2830 Closed in the default model.

64. accoa + ACP <==> coa + acACP (R0721)
   Acetyl-CoA + ACP ⇌ CoA + Acetyl-ACP  (cytoplasm)
   Genes: CAC2008 and CAC3578 or CAC3573 and CAC3578

65. h + malACP + acACP --> co2 + actACP + ACP (R0707)
   H+ + Malonyl-acyl-carrierprotein- + Acetyl-ACP → CO2 + ACP + Acetoacetyl-ACP  (cytoplasm)
   Genes: CAC2008 and CAC3578 or CAC3573 and CAC3578

66. nadp + 3hbACP <==> nadph + h + actACP (R0972)
   NADP + (R)-3-Hydroxybutanoyl-[acyl-carrier protein] ⇌ H+ + NADPH + Acetoacetyl-ACP  (cytoplasm)
   Genes: CAC2626 or CAC3462 or CAC3574

67. (16) nadph + (23) h + actACP + (7) malACP --> (8) h2o + (16) nadp + (7) co2 + (7) ACP + ocdACP (R1440)
   23 H+ + 16 NADPH + 7 Malonyl-acyl-carrierprotein- + Acetoacetyl-ACP → 16 NADP + 8 H2O + 7 CO2 + 7 ACP + Octadecanoyl-ACP  (cytoplasm)

68. coa + apoACP <==> pap + ACP (R0135)
   CoA + apo-ACP ⇌ Adenosine 3-5-bisphosphate + ACP  (cytoplasm)
   Genes: CAC0489

69. h2o + pap --> pi + amp + (1) h (R1492)
   H2O + Adenosine 3-5-bisphosphate → H+ + Phosphate + AMP  (cytoplasm)

70. ibcoa + ACP <==> coa + cbs_374 (R1318)
   ACP + Isobutyryl-CoA ⇌ CoA + isobutyryl-ACP  (cytoplasm)
   Genes: CAC3575

71. h + malACP + cbs_374 --> co2 + ACP + 4-methyl-3-oxo-pentanoyl-ACP (R0716)
   H+ + Malonyl-acyl-carrierprotein- + isobutyryl-ACP → CO2 + ACP + 4-methyl-3-oxo-pentanoyl-ACP  (cytoplasm)
   Genes: CAC2008 and CAC3578 or CAC3573 and CAC3578

72. 2mbcoa + ACP <==> coa + cbs_99 (R1319)
   ACP + 2-Methylbutyryl-CoA ⇌ CoA + 2-methylbutyryl-ACP  (cytoplasm)
   Genes: CAC3575

73. h + malACP + cbs_99 --> co2 + ACP + 4-methyl-3-oxo-hexanoyl-ACP (R0729)
   H+ + Malonyl-acyl-carrierprotein- + 2-methylbutyryl-ACP → CO2 + ACP + 4-methyl-3-oxo-hexanoyl-ACP  (cytoplasm)
   Genes: CAC2008 and CAC3578 or CAC3573 and CAC3578

74. ivcoa + ACP <==> coa + cbs_378 (R1320)
   ACP + Isovaleryl-CoA ⇌ CoA + isovaleryl-ACP  (cytoplasm)
   Genes: CAC3575

75. h + malACP + cbs_378 --> co2 + ACP + 5-methyl-3-oxo-hexanoyl-ACP (R0724)
   H+ + Malonyl-acyl-carrierprotein- + isovaleryl-ACP → CO2 + ACP + 5-methyl-3-oxo-hexanoyl-ACP  (cytoplasm)
   Genes: CAC2008 and CAC3578 or CAC3573 and CAC3578

76. coa + 14-methyl-pentadecanoyl-ACP <==> fa6coa + ACP (R1321)
   CoA + 14-methyl-pentadecanoyl-ACP ⇌ ACP + fa6coa  (cytoplasm)
   Genes: CAC3575

77. fa6coa + 1-isohexadecanoyl-sn-glycerol 3-phosphate --> coa + 1,2-diisohexadecanoyl-sn-glycerol 3-phosphate (R0327)
   fa6coa + 1-isohexadecanoyl-sn-glycerol 3-phosphate → CoA + 1,2-diisohexadecanoyl-sn-glycerol 3-phosphate  (cytoplasm)
   Genes: CAC0965

78. atp + 1,2-Diisohexadecanoyl-sn-glycerol <==> adp + 1,2-diisohexadecanoyl-sn-glycerol 3-phosphate (R0410)
   ATP + 1,2-Diisohexadecanoyl-sn-glycerol ⇌ ADP + 1,2-diisohexadecanoyl-sn-glycerol 3-phosphate  (cytoplasm)

79. ctp + 1,2-diisohexadecanoyl-sn-glycerol 3-phosphate <==> ppi + CDP-1,2-diisohexadecanoylglycerol (R0629)
   CTP + 1,2-diisohexadecanoyl-sn-glycerol 3-phosphate ⇌ PPi + CDP-1,2-diisohexadecanoylglycerol  (cytoplasm)
   Genes: CAC1792

80. ser-L + CDP-1,2-diisohexadecanoylglycerol --> cmp + h + Diisohexadecanoylphosphatidylserine (R0219)
   L-Serine + CDP-1,2-diisohexadecanoylglycerol → H+ + CMP + Diisohexadecanoylphosphatidylserine  (cytoplasm)
   Genes: CAC0676 or CAC0798

81. glyc3p + CDP-1,2-diisohexadecanoylglycerol <==> cmp + Diisohexadecanoylphosphatidylglycerophosphate (R0657)
   CDP-1,2-diisohexadecanoylglycerol + Glycerol-3-phosphate ⇌ CMP + Diisohexadecanoylphosphatidylglycerophosphate  (cytoplasm)
   Genes: CAC1814 or CAC3596

82. h2o + Diisohexadecanoylphosphatidylglycerophosphate --> pi + h + Diisohexadecanoylphosphatidylglycerol (R0910)
   H2O + Diisohexadecanoylphosphatidylglycerophosphate → H+ + Phosphate + Diisohexadecanoylphosphatidylglycerol  (cytoplasm)
   Genes: CAC2438

83. (2) Diisohexadecanoylphosphatidylglycerol <==> glyc + Isohexadecanoylcardiolipin (B. subtilis) (R1250)
   2 Diisohexadecanoylphosphatidylglycerol ⇌ Glycerol + Isohexadecanoylcardiolipin (B. subtilis)  (cytoplasm)
   Genes: CAC3316

84. (2) pg120 <==> glyc + clpn120 (R1067)
   2 Phosphatidylglycerol didodecanoyl ⇌ Glycerol + cardiolipin tetradodecanoyl  (cytoplasm)
   Genes: CAC2875 and CAC3316

85. (2) Dianteisoheptadecanoylphosphatidylglycerol <==> glyc + Anteisoheptadecanoylcardiolipin (B. subtilis) (R1251)
   2 Dianteisoheptadecanoylphosphatidylglycerol ⇌ Glycerol + Anteisoheptadecanoylcardiolipin (B. subtilis)  (cytoplasm)
   Genes: CAC3316

86. (2) Dianteisopentadecanoylphosphatidylglycerol <==> glyc + Anteisopentadecanoylcardiolipin (B. subtilis) (R1252)
   2 Dianteisopentadecanoylphosphatidylglycerol ⇌ Glycerol + Anteisopentadecanoylcardiolipin (B. subtilis)  (cytoplasm)
   Genes: CAC3316

87. (2) Diisopentadecanoylphosphatidylglycerol <==> glyc + Isopentadecanoylcardiolipin (B. subtilis) (R1253)
   2 Diisopentadecanoylphosphatidylglycerol ⇌ Glycerol + Isopentadecanoylcardiolipin (B. subtilis)  (cytoplasm)
   Genes: CAC3316

88. (2) pg180 <==> glyc + Stearoylcardiolipin (B. subtilis) (R1254)
   2 Phosphatidylglycerol dioctadecanoyl ⇌ Glycerol + Stearoylcardiolipin (B. subtilis)  (cytoplasm)
   Genes: CAC3316

89. (2) Diisotetradecanoylphosphatidylglycerol <==> glyc + Isotetradecanoylcardiolipin (B. subtilis) (R1255)
   2 Diisotetradecanoylphosphatidylglycerol ⇌ Glycerol + Isotetradecanoylcardiolipin (B. subtilis)  (cytoplasm)
   Genes: CAC3316

90. (2) pg140 <==> glyc + Myristoylcardiolipin (B. subtilis) (R1256)
   2 Phosphatidylglycerol ditetradecanoyl ⇌ Glycerol + Myristoylcardiolipin (B. subtilis)  (cytoplasm)
   Genes: CAC3316

91. (2) pg160 <==> glyc + Palmitoylcardiolipin (B. subtilis) (R1257)
   2 Phosphatidylglycerol dihexadecanoyl ⇌ Glycerol + Palmitoylcardiolipin (B. subtilis)  (cytoplasm)
   Genes: CAC3316

92. (2) Diisoheptadecanoylphosphatidylglycerol <==> glyc + Isoheptadecanoylcardiolipin (B. subtilis) (R1258)
   2 Diisoheptadecanoylphosphatidylglycerol ⇌ Glycerol + Isoheptadecanoylcardiolipin (B. subtilis)  (cytoplasm)
   Genes: CAC3316

93. nadp + glyc <==> nadph + h + glyald (R1268)
   NADP + Glycerol ⇌ H+ + NADPH + D-Glyceraldehyde  (cytoplasm)
   Genes: CAC3375 and CAP0035 and CAP0162 Closed in the default model.

94. nad + glyc <==> nadh + h + glyald (R1421)
   NAD + Glycerol ⇌ NADH + H+ + D-Glyceraldehyde  (cytoplasm)
   Genes: CAP0162 or CAP0035

95. h2o + g3pg <==> glyc3p + glyc (R1364)
   H2O + Glycerophosphoglycerol ⇌ Glycerol + Glycerol-3-phosphate  (cytoplasm)
   Genes: CAP0015 or CAC0430

96. fad + glyc3p <==> dhap + fadh2 (R0427)
   FAD + Glycerol-3-phosphate ⇌ FADH2 + Glycerone-phosphate  (cytoplasm)
   Genes: CAC1322 or CAC0012 Closed in the default model.

97. g3p <==> dhap (R0241)
   Glyceraldehyde3-phosphate ⇌ Glycerone-phosphate  (cytoplasm)
   Genes: CAC0711

98. dhap + iasp --> (2) h2o + pi + h + quln (R0377)
   Glycerone-phosphate + Iminoaspartate → H+ + Phosphate + 2 H2O + Quinolinate  (cytoplasm)
   Genes: CAC1025

99. (2) h + prpp + quln --> co2 + ppi + nicrnt (R0374)
   2 H+ + PRPP + Quinolinate → PPi + CO2 + Nicotinate ribonucleotide  (cytoplasm)
   Genes: CAC1023

100. atp + nicrnt <==> ppi + dnad (R0406)
   ATP + Nicotinate ribonucleotide ⇌ PPi + Deamido-NAD  (cytoplasm)

101. atp + nh4 + dnad --> nad + ppi + amp (R0383)
   NH3 + ATP + Deamido-NAD → NAD + PPi + AMP  (cytoplasm)
   Genes: CAC1050 or CAC1782

102. h2o + atp + gln-L + dnad --> nad + ppi + amp + glu-L (R0384)
   H2O + ATP + L-Glutamine + Deamido-NAD → NAD + PPi + AMP + L-Glutamate  (cytoplasm)
   Genes: CAC1050 or CAC1782 Closed in the default model.

103. gln-L + f6p <==> glu-L + gam6p (R0057)
   L-Glutamine + D-fructose-6-phosphate ⇌ L-Glutamate + D-Glucosamine phosphate  (cytoplasm)
   Genes: CAC0158

104. akg + ala-B <==> glu-L  + msa (R0095)
   2-Oxoglutarate + beta-Alanine ⇌ L-Glutamate + 3-Oxopropanoate  (cytoplasm)
   Genes: CAC0368 and CAC1427

105. h2o + nadp + glu-L <==> nadph + nh4 + akg + h (R0246)
   NADP + H2O + L-Glutamate ⇌ H+ + NADPH + NH3 + 2-Oxoglutarate  (cytoplasm)
   Genes: CAC0737 Closed in the default model.

106. h2o + nad + glu-L <==> nadh + nh4 + akg + h (R0247)
   NAD + H2O + L-Glutamate ⇌ NADH + H+ + NH3 + 2-Oxoglutarate  (cytoplasm)
   Genes: CAC0737

107. akg + phe-L <==>  phpyr + glu-D (R0259)
   2-Oxoglutarate + L-Phenylalanine ⇌ Phenylpyruvate + D-Glutamate  (cytoplasm)
   Genes: CAC0792 Closed in the default model.

108. akg + phe-L <==> glu-L + phpyr (R1143)
   2-Oxoglutarate + L-Phenylalanine ⇌ L-Glutamate + Phenylpyruvate  (cytoplasm)
   Genes: CAC3031

109. atp + glu-L + h + trnaglu --> ppi + amp + glutrna (R0357)
   H+ + tRNA-Glu + ATP + L-Glutamate → PPi + L-Glutamyl-tRNA-Glu + AMP  (cytoplasm)
   Genes: CAC0990

110. nadph + h + glutrna <==> nadp + glu1sa + trnaglu (R0029)
   H+ + NADPH + L-Glutamyl-tRNA-Glu ⇌ NADP + L-Glutamate1-semialdehyde + tRNA-Glu  (cytoplasm)
   Genes: CAC0095

111. 5aop <==> glu1sa (R0035)
   5-Aminolevulinate ⇌ L-Glutamate1-semialdehyde  (cytoplasm)
   Genes: CAC0099

112. akg + asp-L <==> glu-L + oaa (R0368)
   2-Oxoglutarate + L-Aspartate ⇌ L-Glutamate + Oxaloacetate  (cytoplasm)
   Genes: CAC1001 or CAC1819 or CAC2297 or CAC3651

113. (4) h2o + (4) atp + (4) gln-L + adcobdam <==> (4) adp + (4) pi + (4) glu-L + (4) h + adcobhex (R0460)
   4 H2O + 4 ATP + 4 L-Glutamine + Adenosyl cobyrinate diamide ⇌ 4 H+ + 4 Phosphate + 4 ADP + 4 L-Glutamate + Adenosylcobyric acid  (cytoplasm)
   Genes: CAC1374

114. h2o + (2) atp + (2) gln-L + hgbyr <==> (2) adp + ppi + (2) glu-L + hgbam (R0461)
   H2O + 2 ATP + 2 L-Glutamine + Hydrogenobyrinate ⇌ PPi + 2 ADP + 2 L-Glutamate + Hydrogenobyrinate diamide  (cytoplasm)
   Genes: CAC1375

115. (2) h2o + (2) atp + (2) gln-L + cobya <==> (2) adp + (2) pi + (2) glu-L + (2) h + co2dam (R0462)
   2 H2O + 2 ATP + 2 L-Glutamine + Cobyrinate ⇌ 2 H+ + 2 Phosphate + 2 ADP + 2 L-Glutamate + Cob(II)yrinate diamide  (cytoplasm)
   Genes: CAC1375

116. akg + 4abut <==> glu-L + sucsal (R0502)
   2-Oxoglutarate + GABA ⇌ L-Glutamate + 4-Oxobutanoate  (cytoplasm)
   Genes: CAC1427

117. akg + val-L <==> glu-L + 3mob (R0523)
   2-Oxoglutarate + L-Valine ⇌ L-Glutamate + 3-Methyl-2-oxobutanoate  (cytoplasm)
   Genes: CAC1479 or CAC2226

118. akg + ile-L <==> glu-L + 3mop (R0524)
   2-Oxoglutarate + L-Isoleucine ⇌ L-Glutamate + 3MOP  (cytoplasm)
   Genes: CAC1479 or CAC2226

119. akg + leu-L <==> glu-L + 4mop (R0525)
   2-Oxoglutarate + L-Leucine ⇌ L-Glutamate + 4MOP  (cytoplasm)
   Genes: CAC1479 or CAC2226

120. atp + glu-L + cys-L --> adp + pi + h + glucys (R0531)
   ATP + L-Glutamate + L-Cysteine → H+ + Phosphate + ADP + gamma-Glutamylcysteine  (cytoplasm)
   Genes: CAC1539

121. atp + gly + glucys --> adp + pi + gthrd + h (R0532)
   Glycine + ATP + gamma-Glutamylcysteine → H+ + Phosphate + ADP + GSH  (cytoplasm)
   Genes: CAC1540

122. (2) gthrd + 5(S)-HPETE <==> h2o + gthox + 5-HETE (R1445)
   2 GSH + 5(S)-HPETE ⇌ H2O + Oxidized glutathione + 5-HETE  (cytoplasm)

123. (2) gthrd + 15(S)-HPETE <==> h2o + gthox + 15(S)-HETE (R1446)
   2 GSH + 15(S)-HPETE ⇌ H2O + Oxidized glutathione + 15(S)-HETE  (cytoplasm)

124. h2o2 + (2) gthrd --> (2) h2o + gthox (R1625)
   H2O2 + 2 GSH → 2 H2O + Oxidized glutathione  (cytoplasm)

125. nadp + (2) glu-L <==> nadph + akg + gln-L + h (R0573)
   NADP + 2 L-Glutamate ⇌ H+ + NADPH + L-Glutamine + 2-Oxoglutarate  (cytoplasm)
   Genes: CAC1673 and CAC1674

126. akg + sl26da <==> glu-L + sl2a6o (R0887)
   2-Oxoglutarate + N-Succinyl-L-2,6-diaminopimelate ⇌ L-Glutamate + N-Succinyl-L-2-amino-6-oxopimelate  (cytoplasm)
   Genes: CAC2380

127. h2o + gly-glu-L <==> glu-L + gly (R0791)
   H2O + gly-glu-L ⇌ Glycine + L-Glutamate  (cytoplasm)
   Genes: CAC2095 or CAC3111

128. h2o + ala-L-glu-L <==> glu-L + ala-L (R0795)
   H2O + ala-L-glu-L ⇌ L-Alanine + L-Glutamate  (cytoplasm)
   Genes: CAC2095 or CAC3111

129. akg + acorn <==> glu-L + acg5sa (R0892)
   2-Oxoglutarate + N-Acetylornithine ⇌ L-Glutamate + 2-Acetamido-5-oxopentanoate  (cytoplasm)
   Genes: CAC2388 or CAC0368

130. glu-L + acorn <==> orn + acglu (R0899)
   L-Glutamate + N-Acetylornithine ⇌ Ornithine + N-Acetyl-L-glutamate  (cytoplasm)
   Genes: CAC2391 or CAC3020

131. orn + cbp --> pi + (2) h + citr-L (R0088)
   Ornithine + Carbamoylphosphate → 2 H+ + Phosphate + Citrulline  (cytoplasm)
   Genes: CAC0316

132. atp + asp-L + citr-L <==> ppi + amp + argsuc (R0345)
   ATP + Citrulline + L-Aspartate ⇌ PPi + AMP + L-Argininosuccinate  (cytoplasm)
   Genes: CAC0973

133. argsuc <==> arg-L + fum (R0347)
   L-Argininosuccinate ⇌ L-Arginine + Fumarate  (cytoplasm)
   Genes: CAC0974

134. arg-L + 2-Oxo acid <==> Amino acid + 2-Oxo-5-guanidinopentanoate + h (R0257)
   2-Oxo acid + L-Arginine ⇌ H+ + Amino acid + 2-Oxo-5-guanidinopentanoate  (cytoplasm)
   Genes: CAC0792

135. orn + 2-Oxo acid <==> Amino acid + 2-Oxo-5-aminovalerate + h (R0256)
   Ornithine + 2-Oxo acid ⇌ H+ + Amino acid + 2-Oxo-5-aminovalerate  (cytoplasm)
   Genes: CAC0792

136. h2o + arg-L <==> orn + urea (R0386)
   H2O + L-Arginine ⇌ Ornithine + Urea  (cytoplasm)
   Genes: CAC1054 Closed in the default model.

137. orn + h --> co2 + ptrc (R0861)
   H+ + Ornithine → CO2 + Putrescine  (cytoplasm)
   Genes: CAC2338

138. ptrc + ametam <==> h + 5mta + spmd (R0937)
   Putrescine + S-Adenosylmethioninamine ⇌ H+ + Spermidine + 5-Methylthioadenosine  (cytoplasm)
   Genes: CAC2602

139. h2o + 5mta <==> ade + 5mtr (R0805)
   H2O + 5-Methylthioadenosine ⇌ Adenine + 5-Methylthio-D-ribose  (cytoplasm)
   Genes: CAC2117

140. pi + h + dad-2 <==> ade + 2dr1p (R0750)
   H+ + Phosphate + Deoxyadenosine ⇌ Adenine + deoxyribose-1-phosphate  (cytoplasm)
   Genes: CAC2064

141. pi + h + adn <==> ade + r1p (R0755)
   H+ + Phosphate + Adenosine ⇌ Adenine + Ribose 1-phosphate  (cytoplasm)
   Genes: CAC2064

142. prpp + ade --> ppi + amp (R0846)
   PRPP + Adenine → PPi + AMP  (cytoplasm)
   Genes: CAC2275

143. pi + h + Cytidine <==> csn + r1p (R0541)
   H+ + Phosphate + Cytidine ⇌ Cytosine + Ribose 1-phosphate  (cytoplasm)
   Genes: CAC1546 Closed in the default model.

144. h2o + (1) h + csn --> nh4 + ura (R1468)
   H+ + H2O + Cytosine → NH3 + Uracil  (cytoplasm)

145. ura + r5p <==> h2o + psd5p (R0372)
   ribose-5-phosphate + Uracil ⇌ H2O + Pseudouridine 5'-phosphate  (cytoplasm)
   Genes: CAC1015 and CAC1851 and CAC2114 and CAC2676 or CAC1805 and CAC3099

146. pi + h + uri <==> ura + r1p (R0542)
   H+ + Phosphate + Uridine ⇌ Uracil + Ribose 1-phosphate  (cytoplasm)
   Genes: CAC1546 Closed in the default model.

147. pi + h + duri <==> ura + 2dr1p (R0543)
   H+ + Phosphate + Deoxyuridine ⇌ Uracil + deoxyribose-1-phosphate  (cytoplasm)
   Genes: CAC1546 or CAC2064

148. ura + prpp --> ppi + ump (R0801)
   PRPP + Uracil → PPi + UMP  (cytoplasm)
   Genes: CAC2113

149. uri + dttp <==>  ump + dtdp (R0197)
   Uridine + TTP ⇌ UMP + dTDP  (cytoplasm)
   Genes: CAC0672 Closed in the default model.

150. atp + uri <==> adp + ump (R0203)
   ATP + Uridine ⇌ ADP + UMP  (cytoplasm)
   Genes: CAC0672 Closed in the default model.

151. itp + uri <==> idp + ump (R0204)
   ITP + Uridine ⇌ IDP + UMP  (cytoplasm)
   Genes: CAC0672 Closed in the default model.

152. itp + Cytidine <==> cmp + idp (R0689)
   ITP + Cytidine ⇌ CMP + IDP  (cytoplasm)
   Genes: CAC1848

153. gtp + uri <==> gdp + ump (R0207)
   GTP + Uridine ⇌ GDP + UMP  (cytoplasm)
   Genes: CAC0672 Closed in the default model.

154. atp + ump <==> adp + udp (R0625)
   ATP + UMP ⇌ ADP + UDP  (cytoplasm)
   Genes: CAC1789

155. h2o + ump --> pi + h + uri (R0693)
   H2O + UMP → H+ + Phosphate + Uridine  (cytoplasm)
   Genes: CAC1963 or CAC0353 Closed in the default model.

156. utp + uri <==> udp  + ump (R0190)
   UTP + Uridine → UDP + UMP  (cytoplasm)
   Genes: CAC0672

157. uGgla + udcpp <==>  ump + uaGgla (R0806)
   Undecaprenylphosphate + UDPMurAc(oyl-L-Ala-D-gamma-Glu-L-Lys-D-Ala-D-Ala) ⇌ UMP + MurAc(oyl-L-Ala-D-gamma-Glu-L-Lys-D-Ala-D-Ala)-diphospho- undecaprenol  (cytoplasm)
   Genes: CAC2127

158. ugmda + udcpp <==>  ump + uagmda (R0807)
   Undecaprenylphosphate + UDP-N-acetylmuramoyl-L-alanyl-D-glutamyl-6-carboxy-L-lysyl-D-alanyl- D-alanine ⇌ UMP + Undecaprenyl-diphospho-N-acetylmuramoyl-L-alanyl-D-glutamyl-meso-2-6-diaminopimeloyl-D-alanyl-D-alanine  (cytoplasm)
   Genes: CAC2127

159. udcpp + uGgla <==> ump + uaGgla (R0808)
   Undecaprenylphosphate + UDPMurAc(oyl-L-Ala-D-gamma-Glu-L-Lys-D-Ala-D-Ala) ⇌ UMP + MurAc(oyl-L-Ala-D-gamma-Glu-L-Lys-D-Ala-D-Ala)-diphospho- undecaprenol  (cytoplasm)
   Genes: CAC2127 Closed in the default model.

160. udcpp + ugmda <==> ump + uagmda (R0809)
   Undecaprenylphosphate + UDP-N-acetylmuramoyl-L-alanyl-D-glutamyl-6-carboxy-L-lysyl-D-alanyl- D-alanine ⇌ UMP + Undecaprenyl-diphospho-N-acetylmuramoyl-L-alanyl-D-glutamyl-meso-2-6-diaminopimeloyl-D-alanyl-D-alanine  (cytoplasm)
   Genes: CAC2127 Closed in the default model.

161. uacgam + udcpp <==> ump + unaga (R1061)
   Undecaprenylphosphate + UDP-N-acetylglucosamine ⇌ UMP + Undecaprenyl diphospho N-acetyl-glucosamine  (cytoplasm)
   Genes: CAC2875

162. h2o + (30) udpg + (30) uacgala <==> (30) udp + (30) ump + tcam_BS (R1474)
   H2O + 30 UDP-glucose + 30 UDP-N-acetyl-D-galactosamine ⇌ 30 UDP + 30 UMP + tcam  (cytoplasm)

163. uacmam + unaga <==> udp + N-Acetyl-beta-D-mannosaminyl-1,4-N-acetyl-D- glucosaminyldiphosphoundecaprenol (R0852)
   UDP-N-acetyl-D-mannosamine + Undecaprenyl diphospho N-acetyl-glucosamine ⇌ UDP + N-Acetyl-beta-D-mannosaminyl-1,4-N-acetyl-D- glucosaminyldiphosphoundecaprenol  (cytoplasm)
   Genes: CAC2317

164. (45) cdpglyc + N-Acetyl-beta-D-mannosaminyl-1,4-N-acetyl-D- glucosaminyldiphosphoundecaprenol <==> (45) cmp + Prenol-45n teichoic acid (R1464)
   N-Acetyl-beta-D-mannosaminyl-1,4-N-acetyl-D- glucosaminyldiphosphoundecaprenol + 45 CDPglycerol ⇌ 45 CMP + Prenol-45n teichoic acid  (cytoplasm)

165. (45) atp + (45) ala-D + Prenol-45n teichoic acid --> (45) ppi + (45) amp + Prenol-45n teichoic acid-alanine substituted (R1462)
   45 ATP + 45 D-Alanine + Prenol-45n teichoic acid → 45 PPi + 45 AMP + Prenol-45n teichoic acid-alanine substituted  (cytoplasm)

166. Prenol-45n teichoic acid-alanine substituted + Peptidoglycan polymer (n-1 subunits) <==> udcpp + glycerol teichoic acid (n=45), linked, D-ala substituted (R1748)
   Peptidoglycan polymer (n-1 subunits) + Prenol-45n teichoic acid-alanine substituted ⇌ Undecaprenylphosphate + glycerol teichoic acid (n=45), linked, D-ala substituted  (cytoplasm) Closed in the default model.

167. Prenol-45n teichoic acid + Peptidoglycan polymer (n-1 subunits) <==> udcpp + glycerol teichoic acid (n=45), linked, unsubstituted (R1746)
   Peptidoglycan polymer (n-1 subunits) + Prenol-45n teichoic acid ⇌ Undecaprenylphosphate + glycerol teichoic acid (n=45), linked, unsubstituted  (cytoplasm) Closed in the default model.

168. Prenol-45n teichoic acid-glucose substituted + Peptidoglycan polymer (n-1 subunits) <==> udcpp + glycerol teichoic acid (n=45), linked, glucose substituted (R1747)
   Peptidoglycan polymer (n-1 subunits) + Prenol-45n teichoic acid-glucose substituted ⇌ Undecaprenylphosphate + glycerol teichoic acid (n=45), linked, glucose substituted  (cytoplasm) Closed in the default model.

169. (45) udpg + Prenol-45n teichoic acid <==> (45) udp + Prenol-45n teichoic acid-glucose substituted (R1463)
   45 UDP-glucose + Prenol-45n teichoic acid ⇌ 45 UDP + Prenol-45n teichoic acid-glucose substituted  (cytoplasm)

170. uacgam + uagmda <==> udp + uaagmda (R0824)
   UDP-N-acetylglucosamine + Undecaprenyl-diphospho-N-acetylmuramoyl-L-alanyl-D-glutamyl-meso-2-6-diaminopimeloyl-D-alanyl-D-alanine ⇌ UDP + Undecaprenyl-diphospho-N-acetylmuramoyl--N-acetylglucosamine-L-ala-D-glu-meso-2-6-diaminopimeloyl-D-ala-D-ala  (cytoplasm)
   Genes: CAC2231 Closed in the default model.

171. uacgam + uagmda <==> udp + uaagmda (R0826)
   UDP-N-acetylglucosamine + Undecaprenyl-diphospho-N-acetylmuramoyl-L-alanyl-D-glutamyl-meso-2-6-diaminopimeloyl-D-alanyl-D-alanine ⇌ UDP + Undecaprenyl-diphospho-N-acetylmuramoyl--N-acetylglucosamine-L-ala-D-glu-meso-2-6-diaminopimeloyl-D-ala-D-ala  (cytoplasm)
   Genes: CAC2231

172. uaagmda + Peptidoglycan polymer (n-1 subunits) <==> udcpdp + Peptidoglycan polymer (n subunits) (R0850)
   Undecaprenyl-diphospho-N-acetylmuramoyl--N-acetylglucosamine-L-ala-D-glu-meso-2-6-diaminopimeloyl-D-ala-D-ala + Peptidoglycan polymer (n-1 subunits) ⇌ Bactoprenyl diphosphate + Peptidoglycan polymer (n subunits)  (cytoplasm)
   Genes: CAC2301 or CAP0076

173. h2o + udcpdp --> pi + h + udcpp (R0318)
   H2O + Bactoprenyl diphosphate → H+ + Phosphate + Undecaprenylphosphate  (cytoplasm)
   Genes: CAC0963 or CAC0501

174. uacgam + uaGgla <==> udp + uaaGgla (R0825)
   UDP-N-acetylglucosamine + MurAc(oyl-L-Ala-D-gamma-Glu-L-Lys-D-Ala-D-Ala)-diphospho- undecaprenol ⇌ UDP + Undecaprenyl-diphospho-N-acetylmuramoyl-(N-acetylglucosamine)-L-alanyl-gamma-D-glutamyl-L-lysyl-D-alanyl-D-alanine  (cytoplasm)
   Genes: CAC2231

175. datp + uri <==>  ump + dadp (R0193)
   dATP + Uridine → dADP + UMP  (cytoplasm)
   Genes: CAC0672

176. pep  + dadp --> pyr + datp (R0149)
   Phosphoenolpyruvate + dADP → Pyruvate + dATP  (cytoplasm)
   Genes: CAC0518 and CAC1036

177. pyr + aspsa --> (2) h2o + h + 23dhdp (R0884)
   Pyruvate + L-Aspartate4-semialdehyde → H+ + 2 H2O + Dihydrodipicolinate  (cytoplasm)
   Genes: CAC2378 or CAC3600

178. nadp + thdp <==> nadph + h + 23dhdp (R0886)
   NADP + tetrahydrodipicolinate ⇌ H+ + NADPH + Dihydrodipicolinate  (cytoplasm)
   Genes: CAC2379

179. atp + pyr + hco3 <==> adp + pi + oaa + h (R0986)
   Pyruvate + ATP + H2CO3 ⇌ H+ + Phosphate + ADP + Oxaloacetate  (cytoplasm)
   Genes: CAC2660

180. nadh + oaa + (1) h --> nad + mal-L (R0159)
   NADH + H+ + Oxaloacetate → NAD + L-Malate  (cytoplasm)
   Genes: CAC0566 Closed in the default model.

181. nad + mal-L --> nadh + co2 + pyr (R0546)
   NAD + L-Malate → Pyruvate + NADH + CO2  (cytoplasm)
   Genes: CAC1589

182. 2ddg6p <==> pyr + g3p (R1123)
   2-Keto-3-deoxy-6-phosphogluconate ⇌ Pyruvate + Glyceraldehyde3-phosphate  (cytoplasm)
   Genes: CAC2973 or CAC0394

183. (2) pyr + h --> co2 + alac-S (R1190)
   2 Pyruvate + H+ → ALCTT + CO2  (cytoplasm)
   Genes: CAC3169 and CAC3176 and CAC3652

184. nadph + h + alac-S <==> nadp + 23dhmb (R0022)
   H+ + NADPH + ALCTT ⇌ NADP + 2,3-Dihydroxy-isovalerate  (cytoplasm)
   Genes: CAC0091 Closed in the default model.

185. nadp + 23dhmb <==> nadph + h + 33hmeoxobut (R0026)
   NADP + 2,3-Dihydroxy-isovalerate ⇌ H+ + NADPH + 2-Oxo-3-hydroxyisovalerate  (cytoplasm)
   Genes: CAC0091

186. alac-S <==> 33hmeoxobut (R0025)
   ALCTT ⇌ 2-Oxo-3-hydroxyisovalerate  (cytoplasm)
   Genes: CAC0091

187. 23dhmb --> h2o + 3mob (R1195)
   2,3-Dihydroxy-isovalerate → H2O + 3-Methyl-2-oxobutanoate  (cytoplasm)
   Genes: CAC3170 and CAC3604

188. h2o + 3mob + mlthf <==> thf + 2dhp (R1084)
   H2O + 5-10-Methylenetetrahydrofolate + 3-Methyl-2-oxobutanoate ⇌ Tetrahydrofolate + 2-Dehydropantoate  (cytoplasm)
   Genes: CAC2914

189. atp + glu-L + thf --> adp + pi + h + thfglu (R0903)
   ATP + L-Glutamate + Tetrahydrofolate → H+ + Phosphate + ADP + THF-L-glutamate  (cytoplasm)
   Genes: CAC2398

190. nadp + thf <==> nadph + h + dhf (R1135)
   NADP + Tetrahydrofolate ⇌ H+ + NADPH + Dihydrofolate  (cytoplasm)
   Genes: CAC3004

191. nadp + dhf <==> nadph + h + fol (R1136)
   NADP + Dihydrofolate ⇌ H+ + NADPH + Folate  (cytoplasm)
   Genes: CAC3004

192. (3) h + nadh + fol --> nad + thf (R1131)
   NADH + 3 H+ + Folate → NAD + Tetrahydrofolate  (cytoplasm)
   Genes: CAC3004

193. atp + for + thf <==> adp + pi + 10fthf (R1210)
   ATP + Tetrahydrofolate + Formate → Phosphate + ADP + 10-Formyltetrahydrofolate  (cytoplasm)
   Genes: CAC3201

194. 10fthf + gar <==> h + thf + fgam (R0493)
   GAR + 10-Formyltetrahydrofolate → H+ + Tetrahydrofolate + N-Formyl-GAR  (cytoplasm)
   Genes: CAC1394

195. nad + gly  + thf --> nadh + co2 + nh4 + mlthf (R1561)
   Glycine + NAD + Tetrahydrofolate → NADH + NH3 + CO2 + 5-10-Methylenetetrahydrofolate  (cytoplasm)

196. nad + 5mthf <==> nadh + h + mlthf (R0085)
   NAD + 5-Methyltetrahydrofolate ⇌ NADH + H+ + 5-10-Methylenetetrahydrofolate  (cytoplasm)
   Genes: CAC0291

197. nadp + 5mthf <==> nadph + h + mlthf (R0086)
   NADP + 5-Methyltetrahydrofolate ⇌ H+ + NADPH + 5-10-Methylenetetrahydrofolate  (cytoplasm)
   Genes: CAC0291 Closed in the default model.

198. nadp + mlthf <==> nadph + methf (R0776)
   NADP + 5-10-Methylenetetrahydrofolate ⇌ NADPH + 5-10-Methenyltetrahydrofolate  (cytoplasm)
   Genes: CAC2083

199. h2o + methf <==> h + 10fthf (R0779)
   H2O + 5-10-Methenyltetrahydrofolate ⇌ H+ + 10-Formyltetrahydrofolate  (cytoplasm)
   Genes: CAC2083 or CAC3201

200. atp + glu-L + 10fthf --> adp + pi + h + 10-Formyl-THF-L-glutamate (R0905)
   ATP + L-Glutamate + 10-Formyltetrahydrofolate → H+ + Phosphate + ADP + 10-Formyl-THF-L-glutamate  (cytoplasm)
   Genes: CAC2398

201. 5fthf <==> 10fthf (R1727)
   5-Formyltetrahydrofolate ⇌ 10-Formyltetrahydrofolate  (cytoplasm) Closed in the default model.

202. (2) h + 5-Formiminotetrahydrofolate <==> nh4 + methf (R0851)
   2 H+ + 5-Formiminotetrahydrofolate ⇌ NH3 + 5-10-Methenyltetrahydrofolate  (cytoplasm)
   Genes: CAC2310

203. h + 5fthf <==> h2o + methf (R1662)
   H+ + 5-Formyltetrahydrofolate ⇌ H2O + 5-10-Methenyltetrahydrofolate  (cytoplasm)

204. mlthf + dump --> dtmp + dhf (R1130)
   5-10-Methylenetetrahydrofolate + dUMP → dTMP + Dihydrofolate  (cytoplasm)
   Genes: CAC3003

205. h2o + dtmp --> pi + h + thymd (R0697)
   H2O + dTMP → H+ + Phosphate + Thymidine  (cytoplasm)
   Genes: CAC1963 or CAC0353 Closed in the default model.

206. atp + thymd <==> adp + dtmp (R1071)
   ATP + Thymidine ⇌ ADP + dTMP  (cytoplasm)
   Genes: CAC2887

207. atp + dtmp <==> adp + dtdp (R1548)
   ATP + dTMP ⇌ ADP + dTDP  (cytoplasm)

208. atp + dtdp --> adp + dttp (R1547)
   ATP + dTDP → ADP + TTP  (cytoplasm)

209. dttp + Cytidine <==> cmp  + dtdp (R0196)
   Cytidine + TTP → CMP + dTDP  (cytoplasm)
   Genes: CAC0672

210. nad + dttp <==> nadp + dtdp (R0763)
   NAD + TTP → NADP + dTDP  (cytoplasm)
   Genes: CAC2075

211. g1p + dttp <==> ppi + dtdpglu (R0858)
   TTP + Glucose-1-phosphate ⇌ PPi + dTDPglucose  (cytoplasm)
   Genes: CAC2333

212. dtdpglu --> h2o + dtdp4d6dg (R0856)
   dTDPglucose → H2O + dTDP-4-oxo-6-deoxy-D-glucose  (cytoplasm)
   Genes: CAC2332 and CAC2334 or CAC0794

213. dtdp4d6dg <==> dtdp4d6dm (R0854)
   dTDP-4-oxo-6-deoxy-D-glucose ⇌ dTDP-4-oxo-L-rhamnose  (cytoplasm)
   Genes: CAC2331